CTP biosynthesis via de novo pathway in Streptococcus pneumoniae (strain ATCC BAA-255 / R6)

Class: Pyrimidine metabolism

Sub-pathway: UDP from UMP (UMPK route)
Step 1 of 1: Uridylate kinase, gene pyrH (spr0845), UniProt Q8DQ50, EC 2.7.4.22
  UMP + ATP = UDP + ADP [RHEA:24400]
  Regulation: Allosterically activated by GTP. Inhibited by UTP.
  Location: Cytoplasm
  Function: Catalyzes the reversible phosphorylation of UMP to UDP.
  Evidence for the pathway: by sequence model

Sub-pathway: CTP from UDP
Step 2 of 2: CTP synthase, gene pyrG (spr0438), UniProt Q8DQY0, EC 6.3.4.2
  UTP + L-glutamine + ATP + H2O = CTP + L-glutamate + ADP + phosphate + 2 H(+) [RHEA:26426]
  L-glutamine + H2O = L-glutamate + NH4(+) [RHEA:15889]
  UTP + NH4(+) + ATP = CTP + ADP + phosphate + 2 H(+) [RHEA:16597]
  Regulation: Allosterically activated by GTP, when glutamine is the substrate; GTP has no effect on the reaction when ammonia is the substrate. The allosteric effector GTP functions by stabilizing the protein conformation that binds the tetrahedral intermediate(s) formed during glutamine hydrolysis. Inhibited by the product CTP, via allosteric rather than competitive inhibition.
  Evidence for the pathway: by sequence model
